C9orf41: innate immunity interactions
Curated in InnateDB. Organism: Homo sapiens.

- APP interacts with C9orf41 (physical association). protein array, PMID 21832049